Caption: Model for involvement of the TOR pathway in control of protein synthesis as well as transcription of genes encoding ribosomal components (adapted from ). Broken arrows indicate that direct interactions between components have not been demonstrated. See text for details. Not depicted in the figure are Bmh1 and Bmh2, the yeast homologues of 14-3-3 proteins, which have been shown recently to be involved in TOR signaling ().
Paper: Regulation of Ribosome Biogenesis by the Rapamycin-sensitive TOR-signaling Pathway in Saccharomyces cerevisiae. Ted Powers, et al. Mol Biol Cell. 1999 Apr;10(4):987-1000. PMC25225, F10
Pathway figure: Model for involvement of the TOR pathway in control of protein synthesis as well as transcription of genes encoding ribosomal components (adapted from )
